Text mining of the figure suggests these Homo sapiens genes: ENDOG, STAT3, CGAS, RAC1, CDC42
Text mining of the figure suggests these Mus musculus genes: Endog, Stat3, Cgas, Rac1, Cdc42

Caption: Apoptosis‐related oncogenic roles of mitochondria. Minority MOMP can release several pro‐apoptotic molecules such as SMAC, EndoG and mtDNA. Specifically, SMAC promotes growth and metastasis in surviving tumor cells by increasing lipid synthesis and lifting IAP‐mediated inhibition on the Rho GTPases Rac1 or Cdc42. EndoG promotes survival and proliferation through the activation of the STAT3 signaling pathway. MtDNA released from permeabilized mitochondria is sensed by the cGAS‐STING pathway and stimulates inflammation and metastasis. Mitochondrial dynamics (fission and fusion) can also sustain cancer cell migration, tumor growth and oncogenic transformation. Mitochondrial transfer via TNTs from neighboring healthy cells promotes tumor cell survival by enhancing the metabolic fitness of damaged cancer cells.
Paper: Apoptosis – Fueling the oncogenic fire. Camila Castillo Ferrer, et al. FEBS J. 2021 Aug;288(15):4445-4463. PMC8451771, F3
Pathway figure: Apoptosis – Fueling the oncogenic fire
